Organism: Homo sapiens
Source: TRRUST v2
Content: regulatory links found by sentence-based text mining and checked by hand

Targets, direction not stated (3):
- HES1 (hes family bHLH transcription factor 1): PMID 15546612
- RARB (retinoic acid receptor beta): PMID 19934264
- VDR (vitamin D receptor): PMID 15225769

Transcription factor: SNW1 (SNW domain containing 1)
